1-O-alkyl-2-acyl-sn-glycero-3-phospho-N-acylethanolamine
========================================================

SwissLipids class SLM:000748043.
Synonyms: N-acyl-1-O-alkyl-2-acyl-sn-glycero-3-phosphoethanolamine(1-)
Parent class: Glycerophosphoethanolamine
Formula: C7H10NO8PR3
SMILES: C(*)(=O)O[C@@H](COP(=O)(OCCNC(*)=O)[O-])CO*
ChEBI: CHEBI:140514
Lipid structures in the class: 21168